# L13_leader regulon

Organism: Pediococcus pentosaceus ATCC 25745
Source: RegPrecise 3
Regulator type: RNA regulatory element
Size: 2 genes in 1 operons
Method: comparative genomics reconstruction; positions are relative to the first gene's start codon

Regulated operons:
- rplM-rpsI. Element: TGGTATTGTTTACCT... at -82 (score 47.7). Genes: rplM (PEPE_1386): LSU ribosomal protein L13p (L13Ae); rpsI (PEPE_1385): SSU ribosomal protein S9p (S16e).

Biological process: Ribosome biogenesis
Regulator family: RF00555
Regulog: L13_leader - Lactobacillaceae
